Transcription factor: KDM2A (lysine demethylase 2A)
Species: Homo sapiens
Database: TRRUST v2
Content: regulatory links found by sentence-based text mining and checked by hand

Repressed targets (1):
- EREG (epiregulin): PMID 23074094

Targets, direction not stated (2):
- NANOG (Nanog homeobox): PMID 23872478
- SOX2 (SRY-box transcription factor 2): PMID 23872478
